MNXR204645: reaction in the MetaNetX namespace

Reaction: H(+) + ADP + 2-deoxy-D-ribose 5-phosphate = ATP + Deoxyribose
Mass and charge balanced.
Compounds:
- H(+) (MNXM1; mnx:PROTON), H, charge 1, SMILES [H+]
- ADP (MNXM40333; chebi:456216), C10H12N5O10P2, charge -3, SMILES NC1=NC=NC2=C1N=CN2[C@@H]1O[C@H](COP(=O)([O-])OP(=O)([O-])[O-])[C@@H](O)[C@H]1O
- 2-deoxy-D-ribose 5-phosphate (MNXM732594; chebi:62877), C5H9O7P, charge -2, SMILES O=P([O-])([O-])OC[C@H]1OC(O)C[C@@H]1O
- ATP (MNXM3; chebi:30616), C10H12N5O13P3, charge -4, SMILES NC1=NC=NC2=C1N=CN2[C@@H]1O[C@H](COP(=O)([O-])OP(=O)([O-])OP(=O)([O-])[O-])[C@@H](O)[C@H]1O
- Deoxyribose (MNXM731179; hmdb:HMDB0003224), C5H10O4, charge 0, SMILES OC[C@@H]1O[C@H](O)C[C@H]1O

The same reaction in each source database:
- VMH DRBK: ATP + 2-deoxy-D-ribose => h + ADP + 2-deoxy-D-ribose 5-phosphate(2-)
